# Peroxisomal PEX7-PEX21 receptor complex
Organism: Saccharomyces cerevisiae S288C
Complex Portal accession: CPX-1906

Receptor complex which recognises peroxisomal targeting signal type 2 containing proteins synthezised on cytosolic ribosomes. The receptor-cargo complex is then transported from the cytosol to the peroxisomal docking complex (CPX-1904).

Gene Ontology: cargo receptor complex (GO:0062137); peroxisome matrix targeting signal-2 binding (GO:0005053); protein import into peroxisome matrix (GO:0016558); cytoplasm (GO:0005737); peroxisomal membrane (GO:0005778); cargo receptor activity (GO:0038024)

Components:
- PEX7 (Peroxisomal targeting signal 2 receptor, UniProt P39108)
- PEX21 (Peroxisomal protein PEX21, UniProt P50091)

Evidence: physical interaction evidence used in manual assertion (ECO:0000353); intact:EBI-16063037
References: PMID 20079383, PMID 23812376, PMID 9864360